flavone
Rattus norvegicus, Comparative Toxicogenomics Database, MeSH C043562

Flavone binds to protein:
- Ar (PMID 14565775)

Flavone results in increased expression of:
- Gsta2 (PMID 12663507)

Interactions in context:
- flavone results in increased localization of and results in increased activity of CEBPB protein (PMID 12663507)

Effects on cell and tissue processes:
- flavone promotes the reaction [NADP results in increased oxidative demethylation], in Liver, Microsomes (PMID 8498088)
- flavone promotes the reaction [[NADP results in increased oxidative demethylation] which results in decreased methylation of tangeretin], in Liver, Microsomes (PMID 8498088)
- flavone promotes the reaction [[NADP results in increased oxidative demethylation] which results in increased chemical synthesis of Formaldehyde], in Liver, Microsomes (PMID 8498088)
